Organism: Homo sapiens
Source: PhosphoSitePlus regulatory sites

Modified sites with a known effect (6):
- S21 phosphorylation: VGVGRAGsVRMRDLR | domain GFO_IDH_MocA | function: enzymatic activity, induced | PMID 22584576
- S33 phosphorylation: DLRNPHPsSAFLNLI | domain GFO_IDH_MocA | function: enzymatic activity, induced | PMID 22584576
- S149 phosphorylation: GKDLLKGsLLFTAGP | domain Biliv-reduc_cat | function: phosphorylation | process: transcription, induced | note: induces phosphorylation of PKCZ | PMID 17639074
- Y198 phosphorylation: EERKEDQyMKMTVCL | domain Biliv-reduc_cat | function: enzymatic activity, induced | note: phosphorylation enhances BVR's antagonism of insulin-stimulated glucose uptake. | PMID 15870194
- S230 phosphorylation: LKRNRYLsFHFKSGS | domain Biliv-reduc_cat | function: intracellular localization; enzymatic activity, induced; phosphorylation | process: transcription, induced | note: induces autophosphorylation of the protein and phosphorylation of PKCZ | PMID 17639074; 22584576
- S237 phosphorylation: SFHFKSGsLENVPNV | domain Biliv-reduc_cat | function: enzymatic activity, induced | PMID 22584576

Protein: BLVRA (biliverdin reductase A)
Protein type: Cofactor and Vitamin Metabolism - porphyrin and chlorophyll; EC 1.3.1.24; KINASE; Kinase, protein; Oxidoreductase; Protein kinase, Ser/Thr (non-receptor)
UniProt: P53004
